Coenzyme A biosynthesis in Oleidesulfovibrio alaskensis (strain ATCC BAA-1058 / DSM 17464 / G20) (Desulfovibrio alaskensis)

Class: Cofactor biosynthesis

Sub-pathway: CoA from (R)-pantothenate
Step 1 of 5: Type III pantothenate kinase, gene coaX (Dde_0294), UniProt Q316Q1, EC 2.7.1.33
  (R)-pantothenate + ATP = (R)-4'-phosphopantothenate + ADP + H(+) [RHEA:16373]
  Cofactors: NH4(+), K(+)
  Location: Cytoplasm
  Evidence for the pathway: by sequence model
Step 4 of 5: Phosphopantetheine adenylyltransferase, gene coaD (Dde_1783), UniProt Q310R6, EC 2.7.7.3
  (R)-4'-phosphopantetheine + ATP + H(+) = 3'-dephospho-CoA + diphosphate [RHEA:19801]
  Cofactors: Mg(2+)
  Location: Cytoplasm
  Function: Reversibly transfers an adenylyl group from ATP to 4'-phosphopantetheine, yielding dephospho-CoA (dPCoA) and pyrophosphate.
  Evidence for the pathway: by sequence model
